Caption: A schematic diagram describing the biosynthetic pathway of gallotannins.
Paper: A Novel Strategy for Unveiling Spatial Distribution Pattern of Gallotannins in Paeonia rockii and Paeonia ostii Based on LC–QTRAP–MS. Zhangzhen Bai, et al. Metabolites. 2022 Apr;12(4):326. PMC9030617, F7
Pathway figure: Novel Strategy for Unveiling Spatial Distribution Pattern of Gallotannins in Paeonia rockii and Paeonia ostii Based on LC–QTRAP–MS
